MNXR114574: lividamine:NADP+ 4'-oxidoreductase

Reaction: 4'-oxolividamine + H(+) + NADPH = Lividamine + NADP(+)
Mass and charge balanced.
Compounds:
- 4'-oxolividamine (MNXM164277; chebi:132423), C12H23N3O6, charge 0, SMILES N[C@@H]1CC(=O)[C@@H](CO)O[C@@H]1O[C@H]1[C@H](O)[C@@H](O)[C@H](N)C[C@@H]1N
- H(+) (MNXM1; mnx:PROTON), H, charge 1, SMILES [H+]
- NADPH (MNXM738702; chebi:57783), C21H26N7O17P3, charge -4, SMILES NC(=O)C1=CN([C@@H]2O[C@H](COP(=O)([O-])OP(=O)([O-])OC[C@H]3O[C@@H](N4C=NC5=C4N=CN=C5N)[C@H](OP(=O)([O-])[O-])[C@@H]3O)[C@@H](O)[C@H]2O)C=CC1
- Lividamine (MNXM164891; chebi:176943), C12H25N3O6, charge 0, SMILES N[C@@H]1C[C@H](O)[C@@H](CO)O[C@@H]1O[C@H]1[C@H](O)[C@@H](O)[C@H](N)C[C@@H]1N
- NADP(+) (MNXM5; chebi:58349), C21H25N7O17P3, charge -3, SMILES NC(=O)C1=CC=C[N+]([C@@H]2O[C@H](COP(=O)([O-])OP(=O)([O-])OC[C@H]3O[C@@H](N4C=NC5=C4N=CN=C5N)[C@H](OP(=O)([O-])[O-])[C@@H]3O)[C@@H](O)[C@H]2O)=C1
EC numbers: 1.1.1.-

The same reaction in each source database:
- KEGG R11276 (lividamine:NADP+ 4'-oxidoreductase): 4'-Oxolividamine + NADPH + H+ <=> Lividamine + NADP+
